Oropharyngeal Dysphagia
Organism: Homo sapiens
Source: DisGeNet, disease

Members (4):
- MEGF10, TSEN2, TSEN34, TSEN54